Data on one enzyme class from the literature (BRENDA)

Substrates and products:
- 3'-phosphoadenylyl sulfate + 5alpha-cholan-3alpha,7alpha,12alpha, 24-tetrol -> adenosine 3',5'-bisphosphate + 5alpha-cholan-3alpha,7alpha,12alpha-triol 24-sulfate; Petromyzon marinus [Venkatachalam 2004]
- 3'-phosphoadenylyl sulfate + 7alpha,12alpha,24-trihydroxy-5alpha-cholan-3-one -> adenosine 3',5'-bisphosphate + 7alpha,12alpha-dihydroxy-5alpha-cholan-3-one 24-sulfate; Petromyzon marinus [Venkatachalam 2004]
- adenosine 3',5'-bisphosphate + sinapic acid methyl ester -> ?; Petromyzon marinus [Venkatachalam 2004]

KM:
- 0.0025 mM for 3'-phosphoadenosine 5'-phosphosulfate (22°C, pH 8.0); Petromyzon marinus [Venkatachalam 2004]
- 0.008 mM for sinapic acid methyl ester (22°C, pH 8.0); Petromyzon marinus [Venkatachalam 2004]

Specific activity:
- 0.000002 µmol/min/mg; Petromyzon marinus [Venkatachalam 2004]

Source tissue:
- liver (larval liver); Petromyzon marinus [Venkatachalam 2004]

Subunits:
- x * 47000, SDS-PAGE; Petromyzon marinus [Venkatachalam 2004]

Molecular weight:
- 47000 Da (x * 47000, SDS-PAGE); Petromyzon marinus [Venkatachalam 2004]

pH optimum:
- 8; Petromyzon marinus [Venkatachalam 2004]

pH range:
- 5.5-11 (approx. 25% of maximal activity at pH 6.0 and pH 11.0, respectively); Petromyzon marinus [Venkatachalam 2004]

Temperature optimum:
- 22 °C; Petromyzon marinus [Venkatachalam 2004]

Temperature range:
- 5-60 °C (approx. 60% of maximal activity at 10°C, approx. 10% of maximal activity at 40°C); Petromyzon marinus [Venkatachalam 2004]

Purification:
- DEAE column, gel filtration, 3'-phosphoadenosine 5'-phosphate affinity chromatography; Petromyzon marinus [Venkatachalam 2004]

Enzyme: EC 2.8.2.31: petromyzonol sulfotransferase.
Protein:
- Petromyzon marinus [Venkatachalam 2004]
Names used:
- PZ-SULT; Petromyzon marinus [Venkatachalam 2004]

References:
[Venkatachalam 2004] Venkatachalam, K.V.; Llanos, D.E.; Karami, K.J.; Malinovskii, V.A. Isolation, partial purification, and characterization of a novel petromyzonol sulfotransferase from Petromyzon marinus (lamprey) larval liver (2004), J. Lipid Res., 45, 486-495.